Organism: Desulfovibrionales
Source: RegPrecise 3
Regulator type: Transcription factor
Genomes: Desulfovibrio desulfuricans G20 (8 genes); Desulfovibrio vulgaris Hildenborough (1 genes); Desulfovibrio vulgaris str. Miyazaki F (1 genes); Desulfohalobium retbaense DSM 5692 (9 genes); Desulfomicrobium baculatum DSM 4028 (12 genes); Desulfovibrio salexigens DSM 2638 (1 genes); Desulfovibrio magneticus RS-1 (11 genes)
Most common sites: TGTATCAGAATGAAACA, GGGGTCAAATGGACACA, TGTGGCATTTCGACCCA, TGTAGCATTTCGACCCA, TGTATCATTTTTTCCCA, CGTGTCATTTTGCTACA

Regulated gene orthologs, most conserved first:
- adh (Alcohol dehydrogenase (EC 1.1.1.1); Acetaldehyde dehydrogenase (EC 1.2.1.10)): 7 of 7 genomes (Dde_3523, DVU2405, DvMF_0321, Dret_0199, Dbac_3326, Desal_0284, DMR_02380)
- hdrC (CoB--CoM heterodisulfide reductase subunit C (EC 1.8.98.1)): 4 of 7 genomes (Dde_3524, Dret_0198, Dbac_0848, DMR_01900)
- hdrB (CoB--CoM heterodisulfide reductase subunit B (EC 1.8.98.1)): 4 of 7 genomes (Dde_3525, Dret_0197, Dbac_0849, DMR_01910)
- hdrA (CoB--CoM heterodisulfide reductase subunit A (EC 1.8.98.1)): 4 of 7 genomes (Dde_3526, Dret_0196, Dbac_0850, DMR_01920)
- hdrD (CoB--CoM heterodisulfide reductase subunit D (EC 1.8.98.1)): 4 of 7 genomes (Dde_3527, Dret_0195, Dbac_0851, DMR_01930)

Regulog: DVU2394 - Desulfovibrionales
Biological process: Energy metabolism
Regulator family: Fis
